EcsAB transporter, present in Bacillus and many other Gram(+) microorganisms, has been grouped in a subfamily of extruders related to antibiotic-resistance systems, with similarities to possible efflux pumps for peptide antibiotics (Quentin et al., 1999). The actual substrate for EcsAB and its function is unknown, but it was hypothesized (Heinrich et al., 2008) that it transports peptides, possibly peptides that insert into the cytoplasmic membrane. It has been also suggested, that EscAB performs dual signal transduction functions affecting expression of secreted proteins as well as their secretion (Leslkela et al., 1999). Mutations in EcsA and EcsB cause a pleiotropic phenotype, including defects in competence development, sporulation and in formation biofilms. The most interesting phenotype of an EcsA-negative mutant is its inability to properly secrete alpha-amylase AmyQ. The preAmyQ precursor protein remains cell-associated but is accessible to tryptic digestion in protoplasts, pointing to a defect in its processing by signal peptidases.
Lack of EcsC function is not essential for the function of Ecs.

References

Heinrich J, Lundén T, Kontinen VP, Wiegert T. The Bacillus subtilis ABC transporter EcsAB influences intramembrane proteolysis through RasP.

Hyyryläinen HL, Sarvas M, Kontinen VP. Transcriptome analysis of the secretion stress response of Bacillus subtilis. Appl Microbiol Biotechnol. 2005 May;67(3):389-96. Epub 2005 Jan 27. PMID: 15856219

Leskelä S, Kontinen VP, Sarvas M. Molecular analysis of an operon in Bacillus subtilis encoding a novel ABC transporter with a role in exoprotein production, sporulation and competence. Microbiology. 1996 Jan;142 ( Pt 1):71-7. PMID: 8581172

Lulko AT, Veening JW, Buist G, Smits WK, Blom EJ, Beekman AC, Bron S, Kuipers OP. Production and secretion stress caused by overexpression of heterologous alpha-amylase leads to inhibition of sporulation and a prolonged motile phase in Bacillus subtilis. Appl Environ Microbiol. 2007 Aug;73(16):5354-62. Epub 2007 Jun 22. PMID: 17586671 [PubMed - indexed for MEDLINE] Related articlesFree article
Microbiology. 2008 Jul;154(Pt 7):1989-97. PMID: 18599827

Palva A, Sarvas M, Kontinen VP. Ecs, an ABC transporter of Bacillus subtilis: dual signal transduction functions affecting expression of secreted proteins as well as their secretion. Leskelä S, Wahlström E, Hyyryläinen HL, Jacobs M,. Mol Microbiol. 1999 Jan;31(2):533-43. PMID: 10027970

Pummi T, Leskelä S, Wahlström E, Gerth U, Tjalsma H, Hecker M, Sarvas M, Kontinen VP. ClpXP protease regulates the signal peptide cleavage of secretory preproteins in Bacillus subtilis with a mechanism distinct from that of the Ecs ABC transporter. J Bacteriol. 2002 Feb;184(4):1010-8. PMID: 11807061

This SS can be used to analyze phyletic distribution of two subfamilies of histidine triad (HIT) proteins as part of the UofF Plan/Prokaryotic research project, namely:

(i) Putative histidine triad (HIT) protein, At5g48545 homolog
(ii) Bis(5'-nucleosyl)-tetraphosphatase (asymmetrical) (EC 3.6.1.17)

These proteins often appear to colocalize with the escAB(C) genes

These are the curators' notes on the SEED subsystem EcsAB transporter affecting expression and secretion of secretory preproteins.